Toxic Effects of Glyphosate on the Nervous System: A Systematic Review
Toxic Effects of Glyphosate on the Nervous System: A Systematic Review. Carmen Costas-Ferreira, et al. Int J Mol Sci. 2022 May;23(9):4605. PMC9101768, F1

Glyphosate inhibits the enzymatic activity of the 5-endopyruvylshikimate 3-phosphate synthase (EPSPS) in the shikimic acid pathway, preventing the synthesis of the aromatic amino acids tyrosine, phenylalanine, and tryptophan.
